Pathway figure: Map of the T-cell receptor signalling KEGG pathway for Mus musculus, with the colour of nodes representing the level of individual variability in response to stimulation with anti-CD3 and anti-CD28 antibodies in Microtus agrestis
Paper: Transcriptome-wide analysis reveals different categories of response to a standardised immune challenge in a wild rodent. Klara M. Wanelik, et al. Sci Rep. 2020;10:7444. PMC7198573, F3
Text mining of the figure suggests these Homo sapiens genes: CD4, CD3E, FYN, CD3G, CD247, ZAP70, MAPK11, CD3D, NCK1, PAK1, GRAP2, LAT, RHOA, GRB2, PPP3CA, SOST, RASGRP1, HRAS, RAF1, MAPK1, FOS, CST2, TNF, CDK4, MAP3K7, NFKB1, CARD11, CD40LG, IKBKB, MALT1, IKBKG, CHUK, ICOS, AKT1, MAP3K8, MAP3K14, CD28, PDPK1, GSK3B
Text mining of the figure suggests these Mus musculus genes: Cd4, Cd3e, Fyn, Cd3g, Cd247, Zap70, Mapk11, Cd3d, Nck1, Pak1, Grap2, Lat, Rhoa, Grb2, Ppp3ca, Sost, Rasgrp1, Hras, Raf1, Mapk1, Fos, Tnf, Cdk4, Map3k7, Nfkb1, Card11, Cd40lg, Ikbkb, Malt1, Ikbkg, Chuk, Icos, Akt1, Map3k8, Map3k14, Cd28, Pdpk1, Gsk3b

Caption: Map of the T-cell receptor signalling KEGG pathway for Mus musculus, with the colour of nodes representing the level of individual variability in response to stimulation with anti-CD3 and anti-CD28 antibodies in Microtus agrestis. Namely the p-value from an asymptotic test for the equality of variance in gene expression levels for baseline and stimulated samples (range = <0.001–0.97). Dark blue indicates high individual variability in response, whereas light blue or white indicates low individual variability in response. Grey nodes represent genes for which no information is available, either because they are unannotated in the M. agrestis genome, or because they are weakly expressed in the spleen.
